MNXR200666: reaction in the MetaNetX namespace

Reaction: beta-D-GlcNAc-(1->4)-Mur2Ac(oyl-L-Ala-D-isoglutaminyl-L-Lys-D-Ala-D-Ala)-di-trans,octa-cis-undecaprenyl diphosphate (MNXM1371526) + an L-seryl-[tRNAser] (MNXM89803) = Und-PP-[beta-D-GlcNAc-(1->4)]-MurNAc-L-Ala-gamma-D-iGln-(N6-L-Ser)-L-Lys-D-Ala-D-Ala (MNXM1560216) + a tRNAser (MNXM91028)
Not balanced or not checked.
Compounds:
- beta-D-GlcNAc-(1->4)-Mur2Ac(oyl-L-Ala-D-isoglutaminyl-L-Lys-D-Ala-D-Ala)-di-trans,octa-cis-undecaprenyl diphosphate (MNXM1371526; chebi:62233), C94H155N9O25P2, charge -2, SMILES CC(=O)N[C@H]1[C@H](O[C@H]2[C@H](O[C@H](C)C(=O)N[C@@H](C)C(=O)N[C@H](CCC(=O)N[C@@H](CCCC[NH3+])C(=O)N[C@H](C)C(=O)N[C@H](C)C(=O)[O-])C(N)=O)[C@@H](NC(C)=O)[C@@H](OP(=O)([O-])OP(=O)([O-])OC/C=C(/C)CC/C=C(/C)CC/C=C(/C)CC/C=C(/C)CC/C=C(/C)CC/C=C(/C)CC/C=C(/C)CC/C=C(/C)CC/C=C(\C)CC/C=C(\C)CCC=C(C)C)O[C@@H]2CO)O[C@H](CO)[C@@H](O)[C@@H]1O
- an L-seryl-[tRNAser] (MNXM89803; metacycM:Charged-SER-tRNAs), C31H40N12O23P3*, charge -2, SMILES [*]OP(=O)([O-])OC[C@H]1O[C@@H](N2C=CC(N)=NC2=O)[C@H](O)[C@@H]1OP(=O)([O-])OC[C@H]1O[C@@H](N2C=CC(N)=NC2=O)[C@H](O)[C@@H]1OP(=O)([O-])OC[C@H]1O[C@@H](N2C=NC3=C(N)N=CN=C32)[C@H](OC(=O)[C@@H]([NH3+])CO)[C@@H]1O
- Und-PP-[beta-D-GlcNAc-(1->4)]-MurNAc-L-Ala-gamma-D-iGln-(N6-L-Ser)-L-Lys-D-Ala-D-Ala (MNXM1560216; metacycM:CPD2PTA-2), C97H160N10O27P2, charge -2, SMILES CC(=O)N[C@H]1[C@H](O[C@H]2[C@H](O[C@H](C)C(=O)N[C@@H](C)C(=O)N[C@H](CCC(=O)N[C@@H](CCCCNC(=O)[C@@H]([NH3+])CO)C(=O)N[C@H](C)C(=O)N[C@H](C)C(=O)[O-])C(N)=O)[C@@H](NC(C)=O)[C@@H](OP(=O)([O-])OP(=O)([O-])OC/C=C(/C)CC/C=C(/C)CC/C=C(/C)CC/C=C(/C)CC/C=C(/C)CC/C=C(/C)CC/C=C(/C)CC/C=C(/C)CC/C=C(\C)CC/C=C(\C)CCC=C(C)C)O[C@@H]2CO)O[C@H](CO)[C@@H](O)[C@@H]1O
- a tRNAser (MNXM91028; metacycM:SER-tRNAs), C28H34N11O21P3*, charge -3, SMILES [*]OP(=O)([O-])OC[C@H]1O[C@@H](N2C=CC(N)=NC2=O)[C@H](O)[C@@H]1OP(=O)([O-])OC[C@H]1O[C@@H](N2C=CC(N)=NC2=O)[C@H](O)[C@@H]1OP(=O)([O-])OC[C@H]1O[C@@H](N2C=NC3=C(N)N=CN=C32)[C@H](O)[C@@H]1O
EC numbers: 2.3.2

The same reaction in each source database:
- MetaCyc RXN2PTA-2: Und-PP-[beta-D-GlcNAc-(1->4)]-MurNAc-L-Ala-gamma-D-iGln-L-Lys-D-Ala-D-Ala + an L-seryl-[tRNAser] => Und-PP-[beta-D-GlcNAc-(1->4)]-MurNAc-L-Ala-gamma-D-iGln-(N6-L-Ser)-L-Lys-D-Ala-D-Ala + a tRNAser + H+
